Glycosyl hydrolase 35
Organism: Homo sapiens
Source: UniProt family, family

Members (4):
1. GLB1, GLB1L, GLB1L2, GLB1L3